Pathway: protoheme biosynthesis
Organism: Escherichia coli O17:K52:H18 (strain UMN026 / ExPEC)

Class: Porphyrin-containing compound metabolism

Sub-pathway: protoheme from protoporphyrin-IX
Step 1 of 1: Ferrochelatase, gene hemH (ECUMN_0514), UniProt B7N928, EC 4.98.1.1
  heme b + 2 H(+) = protoporphyrin IX + Fe(2+) [RHEA:22584]
  Location: Cytoplasm
  Evidence for the pathway: by sequence model
